Subunit: TXN2
Organism: Homo sapiens

Complexes listed under this subunit:
1. TXN2 x6 [PDB; PDB:1w89, PDB:1w4v, PDB:1uvz]
2. HT_DM_Cluster205: GSR, TXNRD1, CADM3, TXN2, TXNRD2 [Compleat; PMID 22036573]